A biochemical reaction

## Equation
gamma-L-Glutamyl-[acp] <=> 4-Aminobutyryl-[acp] + CO2

## Compounds
CO2 (C00011, CO2)
gamma-L-Glutamyl-[acp] (C18006, C5H8NO3SR)
4-Aminobutyryl-[acp] (C18007, C4H8NOSR)

## Substrate-product pairs
gamma-L-Glutamyl-[acp] / 4-Aminobutyryl-[acp] (RC00299)

## Pathways
Neomycin, kanamycin and gentamicin biosynthesis (map00524)
Biosynthesis of secondary metabolites (map01110)

This reaction is gamma-L-glutamyl-[acp] carboxy-lyase (4-aminobutyryl-[acp]-forming).
KEGG reaction R08907

## Enzymes
L-glutamyl-[BtrI acyl-carrier protein] decarboxylase (EC 4.1.1.95)

## Orthologs
L-glutamyl-[BtrI acyl-carrier protein] decarboxylase (btrK, K13560)

## Comment
BtrI is an acyl-carrier protein.

## Cross-references
RHEA: 53959
